# phosphomannose isomerase/GDP-mannose WbpW (wbpW, PA5452)

Organism: Pseudomonas aeruginosa PAO1
Location: Cytoplasmic
General function: lipopolysaccharide biosynthetic process, polysaccharide biosynthetic process, polysaccharide metabolic process, biosynthetic process, O antigen biosynthetic process, GDP-mannose biosynthetic process
Specific function: nucleotidyltransferase activity